D-Lactate (cpd00221) in ModelSEED biochemistry

formula C3H5O3, charge -1, mass 89.0; SMILES C[C@@H](O)C(=O)[O-]; InChIKey JVTAAEKCZFNVCJ-UWTATZPHSA-M

Synonyms: (2R)-2-hydroxypropanoate; (R)-2-hydroxypropanate; (R)-lactate; (R)-lactic acid; (R)-Lactate; D-2-Hydroxypropanoic acid; D-2-Hydroxypropionic acid; D-2-hydroxypropanoate

KEGG C00256; MetaCyc CPD-24843, D-LACTATE; ChEBI 16004; BiGG lac__D

Formed in:
- L-Lactate <=> D-Lactate (rxn01057, EC 5.1.2.1)
- H2O + NAD + D-Lactaldehyde => NADH + 2 H+ + D-Lactate (rxn01273, EC 1.2.1.23)
- H2O + (R)-S-Lactoylglutathione => GSH + H+ + D-Lactate (rxn01274, EC 3.1.2.6)
- H+ [inside] + L-Malate [inside] + D-Lactate [outside] + Na+ [outside] <=> H+ [outside] + L-Malate [outside] + D-Lactate [inside] + Na+ [inside] (rxn05208)
- H2O + MurNAc 6-phosphate <=> D-Lactate + N-Acetyl-D-glucosamine 6-phosphate (rxn08044, EC 4.2.1.126)
- H+ [outside] + D-Lactate [outside] <=> H+ [inside] + D-Lactate [inside] (rxn08350)
- D-Lactate [inside] <=> D-Lactate [outside] (rxn08351)
- H2O + 2-Oxopropanal => H+ + D-Lactate (rxn08659, EC 4.2.1.130)
- Pyruvate + FADH2 => FAD + D-Lactate (rxn12293)
- H+ [outside] + D-Lactate [third compartment] <=> H+ [inside] + D-Lactate [inside] (rxn12366)
- Pyruvate [outside] + D-Lactate [inside] <=> Pyruvate [inside] + D-Lactate [outside] (rxn13247)
- H2O + (R)-2-O-Sulfolactate => Sulfate + H+ + D-Lactate (rxn14257, EC 3.1.6.17)
- H2O + N-Acetyl-beta-muramate 6-phosphate <=> D-Lactate + N-Acetyl-D-glucosamine 6-phosphate (rxn15745, EC 4.2.1.126)
- Pyruvate + 2 H+ + 2 e- <=> D-Lactate (rxn26266)
- (R)-S-Lactoylglutathione => GSH + D-Lactate (rxn30687)
- H2O + NADP + D-Lactaldehyde => NADPH + 2 H+ + D-Lactate (rxn36498, EC 1.2.1.5)
- H2O + NADP + L-Lactaldehyde => NADPH + 2 H+ + D-Lactate (rxn36644, EC 1.2.1.5)
- H2O + NAD + L-Lactaldehyde => NADH + 2 H+ + D-Lactate (rxn36645, EC 1.2.1.5)
- H2O + NADP + 2-Oxopropanal <=> NADPH + D-Lactate (rxn36646, EC 1.2.1.5)
- H2O + NAD + 2-Oxopropanal <=> NADH + D-Lactate (rxn36647, EC 1.2.1.3, 1.2.1.5)
- Pyruvate + (R)-2-Hydroxyglutarate <=> 2-Oxoglutarate + D-Lactate (rxn41213, EC 1.1.99.40)
- H2O + (S)-2-Chloropropanoate <=> H+ + Cl- + D-Lactate (rxn41839, EC 3.8.1.2)
- H2O + Protein-Arginine-Aminocarbinol <=> H+ + D-Lactate + Protein-L-Arginines (rxn43209, EC 3.5.1.124)
- H2O + Protein-Cysteine-Hemithioacetal <=> H+ + D-Lactate + PROT-CYS (rxn44058)
- H2O + Protein-Lysine-Aminocarbinol <=> D-Lactate + Protein-L-lysine (rxn46832)
- H2O + N-Acetyl-beta-muramate 6-phosphate <=> D-Lactate + N-acetyl-beta-D-glucosamine 6-phosphate (rxn49652)
- Pyruvate [inside] + 2 H+ [inside] + 2 e- [outside] <=> D-Lactate [inside] (rxn59237)
- D-Lactate <=> D-Lactate (rxn60785)
Consumed in:
- 2 Cytochrome c3+ + D-Lactate <=> Pyruvate + 2 Cytochrome c2+ (rxn00146, EC 1.1.2.4)
- NAD + D-Lactate <=> NADH + Pyruvate + H+ (rxn00500, EC 1.1.1.28)
- D-Lactate + A <=> Pyruvate + AH2 (rxn05804, EC 1.1.99.6)
- D-Lactate + Ubiquinone-8 => Pyruvate + Ubiquinol-8 (rxn08783, EC 1.1.-.-, 1.1.2.4)
- D-Lactate + Menaquinone6 <=> Pyruvate + Menaquinol6 (rxn10900)
- 2 H+ [inside] + 2 Cytochrome c3+ [outside] + D-Lactate [inside] <=> Pyruvate [inside] + 2 H+ [outside] + 2 Cytochrome c2+ [outside] (rxn13246)
- D-Lactate + Menaquinone 7 <=> Pyruvate + mql7 (rxn13717, EC 1.1.2.4)
- D-Lactate + methylmenaquinone 7 <=> Pyruvate + methymenaquinol 7 (rxn13718, EC 1.1.2.4)
- D-Lactate + 2 Ferricytochrome c-553 <=> Pyruvate + 2 Ferrocytochrome c-553 (rxn15020, EC 1.1.2.5)
- ATP + D-Alanine + D-Lactate <=> ADP + Phosphate + D-Alanyl-(R)-lactate (rxn16431, EC 6.1.2.1)
- D-Lactate + 2 Oxidized-cytochromes-c553 <=> Pyruvate + 2 H+ + 2 Reduced-cytochromes-c553 (rxn16894, EC 1.1.2.5)
- D-Lactate + Acceptor <=> Pyruvate + Donor-H2 (rxn19363, EC 1.1.99.6)
- D-Lactate + 2 Cytochromes-C-Oxidized <=> Pyruvate + 2 H+ + 2 Cytochromes-C-Reduced (rxn19372, EC 1.1.2.4)
- D-Lactate + ETR-Quinones <=> Pyruvate + ETR-Quinols (rxn19575, EC 1.1.-.-)
- Propionyl-CoA + D-Lactate <=> Propionate + D-lactoyl-CoA (rxn20020, EC 2.8.3.-)
- D-Lactate + 2 Cytochromes-C <=> Pyruvate + 2 Cytochromes-C-Reduced (rxn30647)
- D-Lactate + 2 Cytochromes-C-Oxidized <=> Pyruvate + 2 H+ + 2 Cytochrome c2+ (rxn32368, EC 1.1.2.4)
- D-Lactate + Vitamin K1 <=> Pyruvate + Phytonadiol (rxn36705, EC 1.1.-.-)
- D-Lactate + 2-Demethylmenaquinone 8 <=> Pyruvate + 2-Demethylmenaquinol 8 (rxn36706, EC 1.1.-.-)
- D-Lactate + Ubiquinone-9 => Pyruvate + ubiquinol(9) (rxn36707, EC 1.1.-.-)
- D-Lactate + Ubidecarenone => Pyruvate + ubiquinol(10) (rxn36708, EC 1.1.-.-)
- 2 H+ + D-Lactate + Plastoquinone A <=> Pyruvate + plastoquinol A (rxn37593, EC 1.1.-.-)
- D-Lactate + Ubiquinone-8 <=> Pyruvate + ubiquinol(8) (rxn37594, EC 1.1.-.-)
- L-Threonine + D-Lactate => H2O + 3 H+ + N-Acetyl-L-glutamate (rxn38864, EC 3.5.1.14)
- Acetyl-CoA + D-Lactate <=> Acetate + D-lactoyl-CoA (rxn41806, EC 2.8.3.1)
- D-Lactate + Ubiquinones <=> Pyruvate + Ubiquinols (rxn45887, EC 1.1.5.12)
- D-Lactate + 2 Fe(III)-[cytochrome c] <=> Pyruvate + 2 H+ + 2 Fe(II)-[cytochrome c] (rxn48839)
- D-Lactate + Sulfur-Acceptors <=> Pyruvate + 2 H+ + Donor-H2 (rxn48954)
- D-Lactate + 2 Fe(III)-[cytochrome c553] <=> Pyruvate + 2 H+ + 2 Fe(II)-[cytochrome c553] (rxn49066)
- D-Lactate + a_quinone <=> Pyruvate + a quinol (rxn53156)
- NADP + D-Lactate <=> NADPH + Pyruvate + H+ (rxn55368)
- 8 ATP + 4 S-Adenosyl-L-methionine + 4 L-Leucine + 2 D-Lactate + 2 PLCT => 8 PPi + 8 AMP + 4 S-Adenosyl-homocysteine + 8 H+ + PF1022A (rxn56588)
- 8 ATP + 4 S-Adenosyl-L-methionine + 4 L-Leucine + D-Lactate + 3 PLCT => 8 PPi + 8 AMP + 4 S-Adenosyl-homocysteine + 8 H+ + PF1022C (rxn56592)
- 8 ATP + 4 S-Adenosyl-L-methionine + 4 L-Leucine + 3 D-Lactate + PLCT => 8 PPi + 8 AMP + 4 S-Adenosyl-homocysteine + 8 H+ + PF1022D (rxn56593)
- 8 ATP + 4 S-Adenosyl-L-methionine + 4 L-Leucine + 4 D-Lactate => 8 PPi + 8 AMP + 4 S-Adenosyl-homocysteine + 8 H+ + PF1022F (rxn56594)
- 2 NAD + D-Lactate + 2 Reduced-ferredoxins <=> 2 NADH + Pyruvate + 2 Oxidized-ferredoxins (rxn57657)
- D-Lactate [inside] + ETR-Quinones [outside] <=> Pyruvate [inside] + ETR-Quinols [outside] (rxn58561)
- D-Lactate [inside] + Ubiquinones [outside] <=> Pyruvate [inside] + Ubiquinols [outside] (rxn58645)